Organism: Homo sapiens
Source: UniProt tissue, tissue

Members (3):
NOTCH2NLA, NOTCH2NLB, NOTCH2NLC

Category: Cortical development